Pathway: L-histidine biosynthesis
Organism: Torulaspora delbrueckii (Yeast) (Candida colliculosa)

Class: Amino-acid biosynthesis

Sub-pathway: L-histidine from 5-phospho-alpha-D-ribose 1-diphosphate
Step 6 of 9: Imidazoleglycerol-phosphate dehydratase, gene HIS3, UniProt Q6XD66, EC 4.2.1.19
  D-erythro-1-(imidazol-4-yl)glycerol 3-phosphate = 3-(imidazol-4-yl)-2-oxopropyl phosphate + H2O [RHEA:11040]
